Kinase: Pak1 (p21 (RAC1) activated kinase 1)
Species: Bos taurus
Database: PhosphoSitePlus kinase-substrate dataset
Notation: residue and position, then seven residues on each side, with modifiable residues in lower case

Substrates (1):
- SYN1 (synapsin I): S551 PATRPPAsPsPQRQA (in vitro, rat kinase); S605 AGPTRQAsQAGPMPR (in vitro, rat kinase); S9 NYLRRRLsDSNFMAN in Synapsin_N (in vitro, rat kinase)
